Stra8 (MGI:MGI:107917)
Organism: Mus musculus
Type: Gene Ontology causal activity model

Other statements:
- Stra8 (located in cytoplasm (part of testis; part of male gonocyte)) [PMID 18032419]
- Stra8 (located in cytoplasm) [PMID 8896602]
- Stra8 (located in nucleus (part of spermatocyte)) [PMID 25972016]